Transcription factor: IFI16 (interferon gamma inducible protein 16)
Species: Homo sapiens
Database: TRRUST v2
Content: regulatory links found by sentence-based text mining and checked by hand

Activated targets (1):
- WT1 (WT1 transcription factor): PMID 18231640

Repressed targets (2):
- ICAM1 (intercellular adhesion molecule 1): PMID 17699163
- MYC (MYC proto-oncogene, bHLH transcription factor): PMID 20052289

Targets, direction not stated (2):
- BRCA1 (BRCA1 DNA repair associated): PMID 22618232
- TP53 (tumor protein p53): PMID 22618232
